Hypoxia-induced epigenetic mechanism driving TM fibrosis in glaucoma
Epigenetics of glaucoma in the trabecular meshwork. Zhihao Liu, et al. Clin Epigenetics. 2026;18(NA). PMC12837036, F1

Hypoxia-induced epigenetic mechanism driving TM fibrosis in glaucoma. The proposed model elucidates the mechanism by which hypoxia may facilitate fibrosis within the TM. Under hypoxic conditions, Hypoxia-Inducible Factor 1-Alpha (HIF-1α) is stabilized, which has been documented to upregulate the expression of TGF-β1. The upregulation of TGF-β1 is correlated with increased expression of DNMT1, leading to hypermethylation and subsequent silencing of the anti-fibrotic gene RASAL1. The suppression of RASAL1 is hypothesized to result in persistent activation of Ras-GTP and heightened cellular proliferation. In conjunction with TGF-β1-induced stimulation of ECM deposition, this sequence of events is proposed to culminate in fibrosis of the TM, potentially augmenting resistance to aqueous humor outflow and increasing IOP. Proposed therapeutic interventions include the use of TGF-β1 small interfering RNA (siRNA) or the DNMT inhibitor 5-azacytidine as strategies to mitigate this pro-fibrotic pathway

Candidate Homo sapiens genes, from OCR of the figure and alias matching: DNMT1, ME3, RASAL1
